Reaction: Arg-Pro-Gly-Asn-Phe-Leu-Gln-Ser-Arg-Pro + H2O <-> Leu-Gln-Ser-Arg-Pro + Arg-Pro-Gly-Asn-Phe (SABIO-RK)

Human immunodeficiency virus: HIV-1 retropepsin (EC 3.4.23.16).
  - Arg-Pro-Gly-Asn-Phe-Leu-Gln-Ser-Arg-Pro + H2O => Leu-Gln-Ser-Arg-Pro + Arg-Pro-Gly-Asn-Phe; rate law Michaelis-Menten; recombinant; pH 5.6, 37 °C; kcat/Km(Arg-Pro-Gly-Asn-Phe-Leu-Gln-Ser-Arg-Pro) 800 M^-1 s^-1, concentration(Arg-Pro-Gly-Asn-Phe-Leu-Gln-Ser-Arg-Pro) 2e-05 to 0.002 M, Km(Arg-Pro-Gly-Asn-Phe-Leu-Gln-Ser-Arg-Pro) 0.0012 M, kcat 0.98 s^-1